Upstream regulators identified by Ingenuity Pathway Analysis, predicted to participate in the regulation of gene expression upon A2B-adrenoceptor activation in A7r5A2B vascular smooth muscle cells
Gene expression profiles and signaling mechanisms in α2B-adrenoceptor-evoked proliferation of vascular smooth muscle cells. Anna Huhtinen, et al. BMC Syst Biol. 2017;11:65. PMC5490158, F4

Upstream regulators identified by Ingenuity Pathway Analysis, predicted to participate in the regulation of gene expression upon α2B-adrenoceptor activation in A7r5-α2B vascular smooth muscle cells. The network of upstream regulators with │z-score│ > 2 is illustrated in panel (a). The network of PKC, PKA and Pdgf targets is presented in panel (b). Red and green colors indicate upregulation and downregulation, respectively. Explanation of gene symbols in Additional file

Automatic matches of the figure's words to Homo sapiens gene names (unchecked): CX3CL1, CCL2, AHR, COL11A1, NPPB
